One subsystem of OptFlux repository model iCyh755, a genome-scale metabolic model of an organism that the file does not name: 3 reactions and 3 genes.
The model file names no subsystems; reactions are grouped by the subsystem or pathway that their identifiers have in BiGG, VMH, KEGG or MetaCyc, so a group may be only a fragment of its pathway.

1. Undecaprenyl-diphosphate phosphohydrolase, EC 3.6.1.27
   H2O + Bactoprenyl diphosphate -> H+ + Phosphate + Undecaprenylphosphate  (cytosol)
   Genes: Cyan8802_3232

2. UDPMurAc(oyl-L-Ala-D-gamma-Glu-L-Lys-D-Ala-D-Ala):undecaprenyl-, EC 2.7.8.13
   UDP-N-acetylmuramoyl-L-alanyl-D-glutamyl-6-carboxy-L-lysyl-D-alanyl- D-alanine + Undecaprenylphosphate -> Undecaprenyl-diphospho-N-acetylmuramoyl-L-alanyl-D-glutamyl-meso-2-6-diaminopimeloyl-D-alanyl-D-alanine + UMP  (cytosol)
   Genes: Cyan8802_4427

3. UDP-N-acetylglucosamine-N-acetylmuramyl-(pentapeptide)pyrophosphoryl-undecaprenol N-acetylglucosamine transferase, EC 2.4.1.227
   UDP-N-acetylglucosamine + Undecaprenyl-diphospho-N-acetylmuramoyl-L-alanyl-D-glutamyl-meso-2-6-diaminopimeloyl-D-alanyl-D-alanine -> H+ + UDP + Undecaprenyl-diphospho-N-acetylmuramoyl--N-acetylglucosamine-L-ala-D-glu-meso-2-6-diaminopimeloyl-D-ala-D-ala  (cytosol)
   Genes: Cyan8802_4157

Subsystem: Peptidoglycan biosynthesis